Organism: Acinetobacter baumannii (strain AYE)

Sub-pathway: 5-aminolevulinate from L-glutamyl-tRNA(Glu)
Step 1 of 2: Glutamyl-tRNA reductase, gene hemA (ABAYE2976), UniProt B0V8H2, EC 1.2.1.70
  (S)-4-amino-5-oxopentanoate + tRNA(Glu) + NADP(+) = L-glutamyl-tRNA(Glu) + NADPH + H(+) [RHEA:12344]
  Function: Catalyzes the NADPH-dependent reduction of glutamyl-tRNA(Glu) to glutamate 1-semialdehyde (GSA).
  Evidence for the pathway: by sequence model
Step 2 of 2: Glutamate-1-semialdehyde 2,1-aminomutase, gene hemL (ABAYE1011), UniProt B0VCN6, EC 5.4.3.8
  (S)-4-amino-5-oxopentanoate = 5-aminolevulinate [RHEA:14265]
  Cofactors: pyridoxal 5'-phosphate
  Location: Cytoplasm
  Evidence for the pathway: by sequence model

Sub-pathway: coproporphyrinogen-III from 5-aminolevulinate
Step 4 of 4: Uroporphyrinogen decarboxylase, gene hemE (ABAYE1106), UniProt B0VBT2, EC 4.1.1.37
  uroporphyrinogen III + 4 H(+) = coproporphyrinogen III + 4 CO2 [RHEA:19865]
  Location: Cytoplasm
  Function: Catalyzes the decarboxylation of four acetate groups of uroporphyrinogen-III to yield coproporphyrinogen-III.
  Evidence for the pathway: by sequence model

Pathway: protoporphyrin-IX biosynthesis (porphyrin-containing compound metabolism) in Acinetobacter baumannii (strain AYE).
